Endocytotic lysosomal uptake leads to Disruption, Lysosome
Key event relationship 1775, AOP-Wiki
Upstream event: Endocytotic lysosomal uptake
Downstream event: Disruption, Lysosome

Taxa (evidence): human, mouse, rat, Hamster
Life stages: All life stages
Sex: Unspecific

Part of:
- Endocytic lysosomal uptake leading to liver fibrosis (AOP 144)
- Endocytotic lysosomal uptake leads to intestinal barrier disruption (AOP 530)

Description:
Different substances can be uptaken by endocytosis and localized in lysosomes, while some of them can cause lysosomal disruption. Lysosomotropic agents are mostly weak, lipophilic bases that diffuse across lysosomal membrane, get protonated in the acidic milieu of lysosome and therefore get trapped inside (de Duve et al., 1974). They accumulate and cause the destabilization of lysosomal membranes by acting as surfactants, incorporating its hydrophobic tail in the membrane and with the hydrophilic head facing the interior of the lysosome (de Duve et al.,1974; Firestone et al.,1979). Their accumulation increase the intralysosomal pH, which has many consequences, including the prevention of the further uptake of lysosomotropic compounds, an increase in size and number of lysosomes and the overloading of lysosomes with non-digestible materials.
There are different mechanisms how lysosomotropic agents can disrupt lysosomal membrane. However, not all lysosomotropic agents disrupt lysosomes- for example ammonia salts, methylamine and related hydrophilic weak bases cause swelling of the lysosomes, but do not increase permeability of the membrane. Usually in order to do that, agent requires a certain degree of lipid solubility. The amine will accumulate in the lysosomes until its concentration is high enough to solubilize the lysosomal membrane (Dubowchik et al., 1995)
It has been demonstrated that as a result of protonated agents in lysosomes, there will be accumulation of non-permeable charged substances which will result in inflow of water by increased osmolarity (Bandyopadhyay et al., 2014). Inflow of water results in increase of size and can cause the rupture of lysosome.
Also, oxidative stress can cause destabilization of the lysosomal membrane and for this process, intra-lysosomal ferric ions are essential. They catalyse the formation of oxygen radicals from hydrogen peroxide (Zdoslek et al., 1993).

Biological plausibility:
Trapping of lysosomotropic agents accumulates substances inside of the lysosomes, increases volume of these organelles, and big lysosomes are more prone to rupture (Ono et al., 2003). However, there are many mechanisms for lysosomotropic substances to provoke lysosomal disruption, but their prior uptake by lysosomes is essential.

Empirical evidence:
Accumulation of different substances in lysosomes is causing severe dysfunction, increased permeability of lysosomal membrane and even their rupture. It was demonstrated that even accumulation of substances that are physiologically find in lysosomes can lead towards lysosomal dysfunction. Use of cathepsins' B and L inhibitors causes abnormal accumulation of pro-cathepsins, enlargement of lysosomes and their severe dysfunction (Jung et al., 2015)
Leu Leu OMe is one of the agents that accumulates in lysosomes, where it is converted to a membranolytic compound and increase permeability of lysosomal membrane (Uchimoto et al., 1999, Thiele and Lipsky, 1990)
Sphingosine is another lysosomotropic agent that accumulates within the lysosomes, where it permeabilizes the membrane via a detergent mechanism and provokes relocation of lysosomal enzymes to the cytosol (Kagedal et al., 2001). It induces lysosomal disruption in primary mouse hepatocytes as well as it permabilize isolated hepatic lysosomes in vitro (Werneburg et al., 2002) Also, exposure of J774 cells to ammonium chloride prior to sphingosine resulted in formation of NH3, which entered into lysosomes and became protonated and increased the pH of the organelle. This prevented the accumulation of sphingosine in the lysosome and provided protection against its lysosomolytic and apoptosis-inducing effects (Kagedal et al., 2001).
Considering nanomaterials (NMs) as a trigger for lysosomal damage, recent studies underpinned the importance of lysosomal NM uptake for NM-induced toxicity. Once the material is taken up by a cell and transported to the lysosome, the acidic milieu herein can either enhance solubility of a NM, or the material remains in its initial nano form. Both can induce toxicity, causing lysosomal swelling, followed by lysosomal disruption and the release of pro-apoptotic proteins (Cho et al., 2011; Cho et al., 2012; Wang et al., 2013).
H2O2 also changes the permeability of the lysosomal membrane. It reacts with redox-active iron in the lysosomes, and produces hydroxyl radicals in Fenton-type reactions (Kubota et al., 2010). These radicals can destabilize the membrane by lipid peroxidation and damage of lysosomal proteins. Presence of desferrioxamine, that binds iron, is protecting lysosomes from rupture (Brunk et al., 2001).
Hayashi et al. demonstrated the uptake of FITC-crotamine into endosomal compartment of cells, and increased accumulation in a time dependant manner. Only 15 minutes after the treatment it was possible to see morphological changes of the cell, disruption of the lipid bilayer of the lysosomal membrane and subsequent rupture of lysosomes. They presented that crotamine treatment triggered the release of cysteine cathepsins to the cell cytosol (Hayashi et al., 2008).

Taxonomic applicability:
Mouse (Werneburg et al., 2002; Kagedal et al., 2001)
Rat (Jung et al., 2015)
Hamster (Hayashi et al., 2008)
Human (Wang et al., 2013)

References:
Bandyopadhyay D, Cyphersmith A, Zapata JA, Kim YJ, Payne CK. Lysosome transport as a function of lysosome diameter. PLOS ONE. (2014) 9:e86847.
Brunk UT, Neuzil J, Eaton JW. Lysosomal involvement in apoptosis, Redox Report, (2001) 6 (2): 91-97.
Cho W-S, Duffin R, Howie SEM, Scotton CJ, Wallace WAH, Macnee W, Bradley M, Megson IL, Donaldson K. Progressive severe lung injury by zinc oxide nanoparticles; the role of Zn2+ dissolution inside lysosomes. Part Fibre Toxicol (2011) 8:27.
Cho W-S, Duffin R, Thielbeer F, Bradley M, Megson IL, MacNee W, Poland CA, Tran CL, Donaldson K. Zeta potential and solubility to toxic ions as mechanisms of lung inflammation caused by metal/metal oxide nanoparticles. Toxicol Sci (2012) 126:469–477.
de Duve C, de Barsy T, Poole B, Trouet A, Tulkens P, Van Hoof F. Commentary. Lysosomotropic agents. Biochem. Pharmacol. (1974) 23:2495- 2531.
Dubowchik GM, Gawlak SL, Firestone RA. The in vitro effects of three lysosomotropic detergents against three human tumor cell lines Bioorg. Med. Chem. Lett. (1995) 5:893-898.
Firestone RA, Pisano JM, Bonney, RJ. Lysosomotropic agents. 1. Synthesis and cytotoxic action of lysosomotropic detergents. J. Med. Chem. (1979) 22: 1130- 1133.
Hayashi MAF, Nascimento FD, Kerkis A, Oliveira V, Oliveira EB, Pereira A, Rádis-Baptista G, Nader HB, Yamane T, Kerkis I, Tersariol ILS. Cytotoxic effects of crotamine are mediated through lysosomal membrane permeabilization. Toxicon. (2008) 52(3): 508–517.
Jung M, Lee J, Seo H-Y, Lim JS, Kim E-K. Cathepsin Inhibition-Induced Lysosomal Dysfunction Enhances Pancreatic Beta-Cell Apoptosis in High Glucose. PLoS ONE. (2015) 10(1):e011697.
Kagedal K, Zhao M, Svensson I, Brunk UT. Sphingosine-induced apoptosis is dependent on lysosomal proteases. The Biochemical journal. (2001) 359: 335-43.
Kubota C, Torii S, Hou N, Saito N, Yoshimoto Y, Imai H, Takeuchi T. Constitutive reactive oxygen species generation from autophagosome/lysosome in neuronal oxidative toxicity. J Biol Chem. (2010) 285(1):667-74.
Ono K, Kim SO, Han J. Susceptibility of lysosomes to rupture is a determinant for plasma membrane disruption in tumor necrosis factor alpha-induced cell death. Mol Cell Biol. (2003) 23: 665-76.
Thiele DL, Lipsky PE. Mechanism of L-leucyl-L-leucine methyl ester-mediated killing of cytotoxic lymphocytes: dependence on a lysosomal thiol protease, dipeptidyl peptidase I, that is enriched in these cells. Proc Natl Acad Sci U S A. (1990) 87(1): 83–87.
Uchimoto T, Nohara H, Kamehara R, Iwamura M, Watanabe N, Kobayashi Y. Mechanism of apoptosis induced by a lysosomotropic agent, L-Leucyl-L-Leucine methyl ester. Apoptosis. (1999) 4(5): 357–362.
Wang F, Bexiga MG, Anguissola S, Boya P, Simpson JC, Salvati A, Dawson KA: Time resolved study of cell death mechanisms induced by amine-modified polystyrene nanoparticles. Nanoscale (2013) 5:10868–76.
Werneburg NW, Guicciardi ME, Bronk SF, Gores GJ. Tumor necrosis factor-alpha-associated lysosomal permeabilization is cathepsin B dependent. Am J Physiol Gastrointest Liver Physiol. (2002) 283:G947–G956.
Zdolsek J, Zhang H, Roberg K, Brunk U, Sies H. H2O2-Mediated Damage to Lysosomal Membranes of J-774 Cells, Free Radical Research Communications, 1993, 18:2, 71-85